Differential expression of bacteriocyte and Buchnera metabolism
Coordination of host and symbiont gene expression reveals a metabolic tug-of-war between aphids and Buchnera. Thomas E. Smith, et al. Proc Natl Acad Sci U S A. 2020 Jan 28;117(4):2113-2121. PMC6995025, F3

Differential expression of bacteriocyte and Buchnera metabolism. A schematic representation of how bacteriocyte, Buchnera, and mitochondrial metabolism differ between host proliferative (P; blue) and metabolic (M; red) states, characteristic of aphid genotypes with low and high Buchnera titer, respectively. Arrows represent enzymatic reactions or the direction of small-molecule transport. Arrow color indicates up-regulation of the corresponding gene in either the proliferative (blue) or metabolic state (red), or the absence of differential gene expression (black). The large yellow rectangle represents a bacteriocyte, while Buchnera is depicted in gray as two concentric circles, representing the symbiosomal membrane (gray) and the Buchnera double membrane (black). A mitochondrion is depicted as a blue rectangle with double membrane (black). Broken light gray lines designate metabolites transported into or exported from Buchnera. GenBank accession numbers or Buchnera gene names are provided for chemical reactions (arrows) catalyzed by encoded enzymes. All labeled A. pisum genes are differentially expressed (P < 0.05 after adjustment for false discovery), while labeled Buchnera genes represent those with either P < 0.05 or inner-quartile range > 0.1. The 87 and 106 aphid genes involved in oxidative phosphorylation and transporter activity, respectively, represent genes belonging to KEGG pathway 00190 and GO:0005215, respectively.

Candidate Homo sapiens genes, from OCR of the figure and alias matching: PAEP, PYCR1, SMN1, SERPINA1, SLTM, ACSM3, AKR1B10, THRB, THRA, STX8, TYR, SDHD, NT5C2, PIKFYVE, FBXO3, EMP2, TYRP1, BRAP, MFAP1
